MNXR129865: glucan 1,6-alpha-glucosidase

Reaction: alpha-D-glucose + Isomaltotetraose = Isomaltopentaose + H2O
Mass and charge balanced.
EC numbers: 3.2.1.70 (glucan 1,6-alpha-glucosidase)

The same reaction in each source database:
- SABIO-RK 10599: H2O + Isomaltopentaose = alpha-D-Glucose + Isomaltotetraose
